KIF13B (kinesin family member 13B)
Signalling relations curated in SPIKE. Organism: Homo sapiens.

Upstream: ATM regulates (effect not stated) KIF13B by phosphorylation [Matsuoka 2007, PMID 17525332]
Interacts with: BCL6 (Y2H) [PMID 17145710]; DLG1 (Y2H) [PMID 17145710]; DLG4 (Y2H) [PMID 17145710]